# hsa-miR-3922-3p

Organism: Homo sapiens
Source: miRTarBase
Content: experimentally tested microRNA to target interactions; genes are those of the organism named

Weak evidence from HITS-CLIP, PMID 19536157 (7):
- TMEM184A (transmembrane protein 184A)
- CABP4 (calcium binding protein 4)
- CYCS (cytochrome c, somatic)
- BKGD (beta-keto-L-gulonate decarboxylase)
- SVOP (SV2 related protein)
- FEM1A (fem-1 homolog A)
- LINC00598 (long independently transcribed non-coding RNA 598)

Weak evidence from HITS-CLIP, PMID 23313552 (13):
SF3B3, RAB30, SLC25A34, LIMD1, GABPB1, MAU2, ZNF878, HAUS5, HAS2, H2BC11, LGSN, PGM2L1, KCNK6

Weak evidence from HITS-CLIP, PMID 23824327 (33):
ANAPC7, CARHSP1, CEP104, COQ7, DBT, FAM221B, FBXO44, FUT1, FUT2, GDE1, GMEB1, IDE, ITGA1, LIPC, MACF1, MED28, NEK8, NPHP3, NUDT3, OPA3, ORAI2, PRR13, ROR1, SCO1, SKIC3,
SLC1A2, SLC25A11, SLC35E3, SLC38A5, TENT5B, TOMM40, ZC2HC1C, ZNF274

Weak evidence from PAR-CLIP, PMID 20371350 (2):
IGFBP5, P2RX3

Weak evidence from PAR-CLIP, PMID 21572407 (1):
FICD

Weak evidence from PAR-CLIP, PMID 22012620 (3):
SFT2D2 CELF1 FRK

Weak evidence from PAR-CLIP, PMID 22291592 (3):
INO80D, GPAM, TNPO2

Weak evidence from PAR-CLIP, PMID 23446348 (18):
CEP89, CYP20A1, DSTYK, ESR2, IFNAR1, LSM3, NKAP, NPFFR1, NT5C2, QRFPR, RAB11FIP4, SDHAF1, SFTPB, SLC25A15, SLC35F6, SMIM14, SP4, ZNF865

Weak evidence from PAR-CLIP, PMID 23592263 (4):
CAPN15 CHTF8 PHF13 SERAC1

Weak evidence from PAR-CLIP, PMID 23708386 (1):
- H4C7 (H4 clustered histone 7)

Weak evidence from PAR-CLIP, PMID 26701625 (5):
IRF2BPL KCNC4 PKM PTPA USP22

Weak evidence from PAR-CLIP, PMID 27292025 (3):
- IFITM3 (interferon induced transmembrane protein 3)
- ST8SIA3 (ST8 alpha-N-acetyl-neuraminide alpha-2,8-sialyltransferase 3)
- STC2 (stanniocalcin 2)
